perchlorate (cpd26124) in ModelSEED biochemistry

formula HClO4, charge 0, mass 100.0; SMILES [O-][Cl+3]([O-])([O-])O; InChIKey LFUJZWMBIHCMOE-UHFFFAOYSA-N

MetaCyc CPD0-1385

Consumed in:
- H+ + perchlorate + Donor-H2 <=> 2 H2O + Chlorite + Acceptor (rxn21889, EC 1.97.1.-)
- perchlorate + 2 Donor-H2 <=> 2 H2O + H+ + Chlorite + 2 Acceptor (rxn47065)